3-(4-hydroxybenzyl)-malate (cpd31842) in ModelSEED biochemistry

formula C11H10O6, charge -2, mass 238.196; SMILES O=C([O-])[C@@H](Cc1ccc(O)cc1)[C@@H](O)C(=O)[O-]; InChIKey HEBRDBXKSZUFPH-DTWKUNHWSA-L

Synonyms: 3-(4-hydroxybenzyl)-malic acid

MetaCyc CPD-17727

Formed in:
- 2-(4-hydroxybenzyl)-malate <=> 3-(4-hydroxybenzyl)-malate (rxn40922, EC 5.4.4.-)
Consumed in:
- NAD + 3-(4-hydroxybenzyl)-malate <=> NADH + CO2 + 4-(4-hydroxyphenyl)-2-oxobutanoate (rxn42664)